Caption: Association between FAT1 and Hippo signaling pathway. Schematic diagram of the FAT1 cytoplasmic tail (not drawn to scale) depicting the association between FAT1 and the Hippo signaling pathway. FAT1 induces the activation of the Hippo core kinase cassette via kinase Tao, which leads to the phosphorylation of YAP/TAZ, which is finally degraded by proteasome. In the absence of FAT1, YAP/TAZ is not phosphorylated and is transferred to the nucleus to start the transcription and upregulate target gene expression. FAT1, FAT atypical cadherin 1; p, phosphorylated; Sav, Salvador; Lats, large tumor suppressor; Mst, macrophage stimulating; YAP, Yes-associated protein.
Paper: Role of FAT1 in health and disease. Zizhen Peng, et al. Oncol Lett. 2021 May;21(5):398. PMC7988705, F2
Pathway figure: Association between FAT1 and Hippo signaling pathway
